CHDH (Homo sapiens): relations recorded in Comparative Toxicogenomics Database
Gene-to-gene relations here were derived automatically, often by joining two papers through a shared chemical. They need not mean that one gene acts on the other.

CHDH controls consumption of Arsenic [PMID 18682255].
CHDH has its expression controlled by NOG [PMID 27188386].
CHDH is affected by 17beta-estradiol [PMID 23019147, 31614463]; 2,3,7,8-tetrachlorodibenzodioxine [PMID 18343893, 21570461, 22298810]; 4,4'-sulfonyldiphenol [PMID 31601247]; CGP 52608 [PMID 28238834]; Copper [PMID 20971185]; N(alpha)-methyl-L-tryptophan [PMID 31054353]; aflatoxin B1 [PMID 27153756]; all-trans-retinoic acid [PMID 23724009]; benzo[a]pyrene [PMID 27901495]; bisphenol A [PMID 30903817, 31601247]; calcitriol [PMID 26485663]; carbamazepine [PMID 24752500]; cisplatin [PMID 27392435]; copper(II) sulfate [PMID 19549813]; cyclosporin A [PMID 19770486, 25562108]; diclofenac [PMID 24752500]; dorsomorphin [PMID 27188386]; formaldehyde [PMID 23649840]; fulvestrant [PMID 31601247]; lead(0) [PMID 28903495]; leflunomide [PMID 28988120, 29427785]; methyl methanesulfonate [PMID 23649840]; nickel atom [PMID 24768652, 25583101]; paracetamol [PMID 25704631, 26690555]; perfluorooctanoic acid [PMID 26879310].
CHDH is affected by pesticide [PMID 28396702]; sunitinib [PMID 31533062]; temozolomide [PMID 31758290]; teriflunomide [PMID 29427785]; tert-butyl hydroperoxide [PMID 27509014]; triclosan [PMID 30510588]; urethane [PMID 28818685]; valproic acid [PMID 26272509, 27188386].
CHDH is in a complex with RORA.